SynGO synapse annotation of Lrrtm3
GO-CAM causal activity model. Organism: Mus musculus.
Rationale: Fig. S2e; biochemical fractionation showe that LRRTM3 is enriched in the PSD fraction Fig. S2f,g,h,i; endogenous LRRTM3 colocalizes with PSD-95 and VGLUT1 but not with Gephyrin and GAD67 in hippocampal cultures Fig. S2k; in hippocampal cultured neurons overexpressed Venus-LRRTM3 colocalize with VGLUT1 and PSD-95. Literal: "Notably, L3L was enriched in detergent-resistant PSD fractions (Figure S2E). These data indicate that LRRTM3 (at least L3L) is associated with excitatory synaptic membranes. In accord with biochemical data, confocal microscopy revealed that L3L immunoreactivity was closely associated with the excitatory marker proteins VGLUT1 and PSD-95, but not with the inhibitory marker proteins GAD67 and gephyrin in cultured hippocampal neurons (Figures S2F-S2J). L3L immunoreactivity was also prominent outside VGLUT1- or PSD-95-positive excitatory synaptic sites, consistent with its widespread distribution in various subcellular fractions (see Figure S2D). To corroborate these observations, we expressed monomeric Venus (mVenus) fluorescent protein fused to L3L (L3L-mVenus) in cultured hippocampal neurons and immunostained them for VGLUT1 and PSD-95 (Figure S2K). mVenus immunofluorescence in L3L-mVenus-expressing neurons was clustered at excitatory synapse sites (55% ± 5% and 49% ± 6% of L3L-mVenus-positive puncta matches with PSD-95 and VGLUT1, respectively), suggesting that endogenous L3L proteins, similar to L3S, localize to excitatory synapses" 8/6/2017 Pim - LRRTM3 has TM domain --> "integral component ...." - Localization to the postsynaptic density membrane is supported (not demonstrated) by the PPI with PSD-95 protein.. Experimental description: LRRTM3 colocalization with excitatory synapse markers was performed in rat hippocampal cultures. Hovever biochemical fractionation was performed in mouse brain. Literal from Supplemetary M&M "Cultured hippocampal neurons were prepared from E18 rat brains, as described previously" "Postsynaptic density Fractions. The PSD fraction was prepared as described previously (Dosemeci et al., 2006). Briefly, mouse brains were homogenized in 0.32 M" sucrose/1 mM MgCl2 containing a protease inhibitor cocktail (Thermo Scientific) using a Teflon/glass homogenizer 7/6/2017 Pim - species of the over-expressed LRRTM3 is **human**. Lietral Suppl,M&M: "pGW1-LRRTM3[Long]-mVenus encodes full-length human LRRTM3 fused to mVenus ... Full-length LRRTM3 (LRRTM3[Long] and LRRTM3[Short]) and LRRTM4 (LRRTM4[Long] and LRRTM4[Short]), excluding the corresponding signal peptide sequences, were PCR-amplified,..." - In terms of species selection I choose mouse over the other species based on the use of the biochem fract data in support of the selected term.

Annotated activities:
1. activity of Lrrtm3 [PMID 26776509]
   occurs in: postsynaptic density membrane (part of glutamatergic synapse (part of brain)) [PMID 26776509]

2. activity of Lrrtm3 [PMID 26776509]
   occurs in: postsynaptic density membrane (part of glutamatergic synapse (part of hippocampal formation)) [PMID 26776509]

Gene products: Lrrtm3